EC 2.5.1.22: spermine synthase (BRENDA) (part 1 of 2)
Reaction: S-adenosyl 3-(methylthio)propylamine + spermidine = S-methyl-5'-thioadenosine + spermine
Class: Transferases > Transferring alkyl or aryl groups, other than methyl groups > Transferring alkyl or aryl groups, other than methyl groups (only sub-subclass identified to date)
Synonyms: ACL5, aminopropyltransferase, spermidine, SMS, spermidine aminopropyltransferase, spermine synthase, spermine synthase 1, spermine synthetase, Spm synthase, SpmS, SPMS1, SpmSyn, synthase, spermine
BRENDA pathways: polyamine pathway
KEGG pathways: Arginine and proline metabolism; Cysteine and methionine metabolism; Glutathione metabolism
MetaCyc pathways: spermine biosynthesis; superpathway of polyamine biosynthesis II

Protein in Homo sapiens: studied in [Kajander 1989, Korhonen 1995, Ikeguchi 2004, Pegg 2010, Pegg 2011, Zhang 2013]; SMS (P52788) [Wu 2008, MacLean 2008, Zhang 2011, Peng 2016, Zhang 2014, Dolce 2019, Timson 2019, Peng 2018, Guo 2020]; patients with Snyder-Robinson X-linked recessive mental retardation syndrome [de Alencastro 2008]
Natural substrates and products in Homo sapiens: levels of spermidine and spermine are not only regulated by activity of spermidine synthase and spermine synthase, but also by other factors, e.g. the level of aminopropyl donor substrate, overview [Ikeguchi 2004]; The predominant polyamines in mammalian cells are spermidine and spermine, these polyamines are made by the sequential addition of aminopropyl groups from decarboxylated S-adenosylmethionine. [MacLean 2008]; S-adenosylmethioninamine + spermidine -> 5'-methylthioadenosine + spermine + H+ (Polyamine sythesis, addition of a second aminopropyl group to the N-10 position of spermidine. The active site with a bound spermidine molecule contains an Asp276 residue, which is in an ideal position to facilitate the deprotonation of the N-10 amino group of spermidine that attacks the C-atom of the aminopropyl group of decarboxylated S-adenosylmethionine) [MacLean 2008]; spermine synthase is clearly essential for normal development in humans [Pegg 2010]; S-adenosylmethioninamine + spermidine -> S-methyl-5'-thioadenosine + spermine (decarboxylated S-adenosylmethionine is an essential intermediate in the synthesis of polyamines) [Pegg 2011]; S-adenosyl 3-(methylthio)propylamine + spermidine -> S-methyl-5'-thioadenosine + spermine [Peng 2016, Zhang 2013, Zhang 2014]
Substrates and products in Homo sapiens: S-adenosyl-L-methioninamine + spermidine -> 5'-methylthioadenosine + spermine [Kajander 1989, Wu 2008]; H2N(CH2)3NH(CH2)4NH2 + S-adenosyl 3-(methylthio)propylamine -> H2N(CH2)3NH(CH2)4NH(CH2)3NH2 + S-methyl-5'-thioadenosine [Pegg 2010]; S-adenosylmethioninamine + spermidine -> S-methyl-5'-thioadenosine + spermine [Pegg 2011]
Inhibitors (-) in Homo sapiens: 5'-methylthioadenosine (SpmSyn is strongly inhibited by 5'-methylthioadenosine. This inhibition does not have great importance in limiting spermine synthesis in vivo because 5'-methylthioadenosine is normally rapidly degraded by 5'-methylthioadenosine phosphorylase. Inhibition of this enzyme allows 5'-methylthioadenosine to accumulate with deleterious effects on polyamine content.) [MacLean 2008]; the spermine synthase-5'-methylthioadenosine structure provides a plausible explanation for the potent inhibition of the reaction by this product and the stronger inhibition of spermine synthase compared with spermidine synthase. [MacLean 2008]
Ki in Homo sapiens: 0.0003 mM for 5'-methylthioadenosine [MacLean 2008]
KM in Homo sapiens: 0.001 mM for S-adenosylmethioninamine [Kajander 1989]; 0.2 mM for spermidine (placenta) [Kajander 1989]; ratio of kcat/Km value of wild-type is 40000 for substrate spermidine, and 71000000 for S-adenosyl-L-methioninamine, respectively [Wu 2008]; 0.0005 mM for S-adenosyl 3-(methylthio)propylamine (wild type enzyme, at pH 7.5 and 37°C) [Zhang 2013]; 0.0009 mM for S-adenosyl 3-(methylthio)propylamine (mutant enzyme S165D/L175E/T178H/C206R, at pH 7.5 and 37°C) [Zhang 2013]; 0.6 mM for spermidine (mutant enzyme S165D/L175E/T178H/C206R, at pH 7.5 and 37°C) [Zhang 2013]; 0.8 mM for spermidine (wild type enzyme, at pH 7.5 and 37°C) [Zhang 2013]
kcat in Homo sapiens: 0.0015 s-1 for spermidine (mutant D201A, pH 7.5, 37°C) [Wu 2008]; 0.0015 s-1 for spermidine (mutant D201N, pH 7.5, 37°C) [Wu 2008]; 0.0022 s-1 for spermidine (mutant D276N, pH 7.5, 37°C) [Wu 2008]; 0.64 s-1 for spermidine (mutant E353Q, pH 7.5, 37°C) [Wu 2008]; 32 s-1 for spermidine (wild-type, pH 7.5, 37°C) [Wu 2008]; 0.0015 s-1 for spermidine (mutant D201A) [MacLean 2008]; 0.0015 s-1 for spermidine (mutant D201N) [MacLean 2008]; 0.0022 s-1 for spermidine (mutant D276N) [MacLean 2008]; 0.64 s-1 for spermidine (mutant E353Q) [MacLean 2008]; 32 s-1 for spermidine (wild-type enzyme) [MacLean 2008]
Specific activity in Homo sapiens: 0.455 µmol/min/mg (placenta) [Kajander 1989]; activity in vivo in wild-type and transgenic CAG/SpmS mice, polyamine contents, overview [Ikeguchi 2004]; deletion of the N-terminal domain leads to a complete loss of spermine synthase activity, suggesting that dimerization may be required for activity [MacLean 2008]; 227 µmol/min/mg (mutant enzyme S165D/L175E/T178H/C206R, at pH 7.5 and 37°C) [Zhang 2013]; 2425 µmol/min/mg (wild type enzyme, at pH 7.5 and 37°C) [Zhang 2013]
Function in Homo sapiens: malfunction (cells derived from patients with Snyder-Robinson syndrome, a rare X-linked recessive human disease caused by SMS gene mutations that greatly reduce the content of spermine synthase, show an increase in decarboxylated S-adenosylmethionine) [Pegg 2011]; physiological function (inverse relationship between the amount of spermine synthase protein and the content of decarboxylated S-adenosylmethionine. In mice lacking spermine synthase occurs a large increase in decarboxylated S-adenosylmethionine, dcAdoMet, overexpression of human spermine synthase reduces the amount of this nucleoside, Content of AdoMet and dcAdoMet in cultured lymphoblasts from control and Snyder-Robinson syndrome patients) [Pegg 2011]; malfunction (SMS single missense mutations cause the Snyder-Robinson Syndrome, SRS. Concerning mutability depending on structural micro-environment and involvement in the function and structural integrity of the SMS, the I150 site does not tolerate any mutation, while V132, despite its key position at the interface of SMS dimer, is quite mutable. The G56 site is still quite sensitive to charge residue replacement) [Zhang 2011]; physiological function (spermine synthase is a key enzyme controlling the concentration of spermidine and spermine in the cell) [Zhang 2011]; malfunction (mutations in the spermine synthase gene are associated with Snyder Robinson mental retardation syndrome) [Timson 2019]; metabolism the enzyme is critical for maintaining the balance of spermine/spermidine in the cell [Peng 2018]; drug target (spermine synthase and MYC cooperate to maintain colorectal cancer cell survival by repressing Bim expression. Combined inhibition of spermine synthase and MYC signaling may be an effective therapy for colorectal cancer) [Guo 2020]; metabolism (spermine synthase and MYC cooperate to maintain colorectal cancer cell survival by repressing Bim expression) [Guo 2020]
Expression in Homo sapiens: down-regulated (MYO5A knockdown decreases the expression of spermine synthase gene and renders the distribution of spermine synthase protein diffuse, supporting a role for MyoVa in spermine synthase expression and targeting) [Dolce 2019]; down-regulated (knockdown of the MYO5A gene reduces the expression of mRNA coding for spermine synthase. The amount of this transcript is also reduced in cells derived from a patient with Griscelli syndrome type 1. This suggests that, in addition to a direct physical interaction between the two proteins, myosin Va also modulates the transcription of the spermine synthase gene) [Timson 2019]; up-regulated (spermine synthase is overexpressed in colorectal cancer) [Guo 2020]
Localisation in Homo sapiens: cytosol [Kajander 1989, Pegg 2011]; cytoplasm [Timson 2019]
Source tissue in Homo sapiens: brain [Kajander 1989, Ikeguchi 2004]; kidney [Kajander 1989, Ikeguchi 2004]; tissue distribution [Kajander 1989]; placenta [Kajander 1989]; spleen [Kajander 1989]; dermis [Ikeguchi 2004]; epidermis [Ikeguchi 2004]; heart [Ikeguchi 2004]; liver [Ikeguchi 2004]; lung [Ikeguchi 2004]; muscle [Ikeguchi 2004]; testis [Ikeguchi 2004]; cell culture [Pegg 2011]; lymphoblast (from patients with Snyder-Robinson syndrome and non-affected individuals) [Pegg 2011]; lymphoblast [Peng 2016]; colorectal cancer cell [Guo 2020]
Variants in Homo sapiens: enzyme overexpression in transgenic mice under control of a composite CMV-IE enhancer-chicken beta-actin promotor causes no deleterious effects, the mice show normal growth, fertility, and behaviour, the content of S-adenosylmethionine in transgenic mice is important for viability, overview [Ikeguchi 2004]; D201A (40000fold decrease in ratio kcat/Km value) [Wu 2008]; D201N (40000fold decrease in ratio kcat/Km value) [Wu 2008]; D276N (250000fold decrease in ratio kcat/Km value) [Wu 2008]; E353Q (1000fold decrease in ratio kcat/Km value) [Wu 2008]; deletion of the N-terminal domain leads to a complete loss of spermine synthase activity [Wu 2008]; mutation p.G56S in the N-terminal region of spermine synthase greatly reduces spermine synthase activity and leads to severe epilepsy and cognitive impairment related to Snyder-Robinson X-linked recessive mental retardation syndrome [de Alencastro 2008]; D201A (mutation of Asp201 to Ala decreases the kcat/Km for decarboxylated S-adenosylmethionine by more than 100000fold) [MacLean 2008]; D201N (mutation of Asp201 to Asn decreases the kcat/Km for decarboxylated S-adenosylmethionine by more than 100000fold) [MacLean 2008]; D276N (alteration of this residue reduces the kcat/Km for spermidine by more than 200000fold) [MacLean 2008]; DELTA1-129 (0.02% activity compared to the wild-type enzyme) [MacLean 2008]; DELTA1-145 (no activity) [MacLean 2008]; DELTA1-19 (0.003% activity compared to the wild-type enzyme) [MacLean 2008]; DELTA1-43 (0.0002% activity compared to the wild-type enzyme) [MacLean 2008]; DELTA1-82 (0.00023% activity compared to the wild-type enzyme) [MacLean 2008]; DELTA347-366 (truncation of the protein at position 346 removing the last 20 residues lead to a complete loss of activity) [MacLean 2008]; DELTA358-366A (smaller truncation of only 9 residues has a smaller effect but still reduced activity by 75%) [MacLean 2008]; E353Q (mutation of Glu353 to Gln reduces the kcat/Km by 800fold) [MacLean 2008]; G56S (point mutation, leads to a large loss of spermine synthase activity, an inability to form dimers) [Pegg 2010]; I150T (point mutation, leads to a large loss of spermine synthase activity, an inability to form dimers) [Pegg 2010]; V132G (point mutation, leads to a large loss of spermine synthase activity, an inability to form dimers) [Pegg 2010]; G56S (naturally occuring missense mutation involved in Snyder-Robinson Syndrome, the mutation affects dimer and monomer stability and perturb the hydrogen bond network of the functionally important amino acids) [Zhang 2011]
Variants in Homo sapiens: I150T (naturally occuring missense mutation involved in Snyder-Robinson Syndrome, the mutation affects dimer and monomer stability and perturb the hydrogen bond network of the functionally important amino acids) [Zhang 2011]; V132G (naturally occuring missense mutation involved in Snyder-Robinson Syndrome, the mutation affects dimer and monomer stability and perturb the hydrogen bond network of the functionally important amino acids) [Zhang 2011]; F58L (the mutation is associated with the Snyder-Robinson syndrome) [Peng 2016]; G56S (the mutation is associated with the Snyder-Robinson syndrome) [Peng 2016]; G67E (the mutation is associated with the Snyder-Robinson syndrome) [Peng 2016]; M35R (the mutation is associated with the Snyder-Robinson syndrome) [Peng 2016]; P112L (the mutation is associated with the Snyder-Robinson syndrome) [Peng 2016]; S165D/L175E/T178H/C206R (the mutant shows increased activity compared to the wild type enzyme) [Zhang 2013]; G56S (the mutation destabilizes the enzyme homodimer and thus abolishes enzymatic activity) [Zhang 2014]; G191S the mutation at a site far away from the active pocket affects the active site dynamics and thus the functionality of SpmSyn. This suggests that SpmSyn functionality is regulated by networks of interacting residues and thus expands the functional and structural importance beyond the amino acids directly involved in the catalysis [Peng 2018]
Subunits in Homo sapiens: dimer (2 * 45000, kidney, SDS-PAGE) [Kajander 1989]; homodimer (2 identical subunits, each monomer has 3 domains: a C-terminal domain, which contains the active site, a central domain made up of 4 beta-strands and an N-terminal domain with structural similarity to S-adenosylmethionine decarboxylase. Dimerization occurs mainly through interactions between the N-terminal domains. The structures provide an outline of the active site and a plausible model for catalysis. The active site is similar to those of spermidine synthases but has a larger substrate-binding pocket able to accommodate longer substrates. Asp201 and 276, conserved in aminopropyltransferases, play a key part in the catalytic mechanism. By separate expression of both domains, enzymes are inactive and possess rigid tertiary structure, suggesting that human SpmSyn is a fusion protein.) [MacLean 2008]; monomer (deletions of all or part of the N-terminal domain lead to the protein existing as a monomer as determined by gel filtration analysis and to virtually complete loss of activity) [MacLean 2008]; dimer (2 * 41000, each monomer has three domains: an N-terminal domain, which contains most of the dimer contacts; a central domain made up of four beta-strands that serves as a lid for the C-terminal domain, and a C-terminal catalytic domain) [Pegg 2010]; homodimer [Peng 2016]; homodimer (x-ray crystallography) [Zhang 2014]
Molecular weight in Homo sapiens: 45000 Da (2 * 45000, kidney, SDS-PAGE) [Kajander 1989]; 78000 Da (kidney, pore-gradient electrophoresis) [Kajander 1989]; 41000 Da (predicted) [MacLean 2008]; 41000 Da (2 * 41000, each monomer has three domains: an N-terminal domain, which contains most of the dimer contacts; a central domain made up of four beta-strands that serves as a lid for the C-terminal domain, and a C-terminal catalytic domain) [Pegg 2010]
pH optimum in Homo sapiens: 7.5 (assay at) [MacLean 2008, Pegg 2011]
Temperature optimum in Homo sapiens: 37 °C [Kajander 1989]
Crystal structure in Homo sapiens: in complex with 5'-methylthioadenosine and spermidine and with 5'-methylthioadenosine and spermine. Enzyme is a dimer of two identical subunits. Each monomer has three domains, a C-terminal domain, which contains the active site and is similar in structure to spermidine synthase, a central domain made up of four beta-strands, and an N-terminal domain with remarkable structural similarity to S-adenosylmethionine decarboxylase [Wu 2008]; Purified SpmSyn is crystallized as ternary complex in the presence of spermidine and 5'-methylthioadenosine or spermidine and 5'-methylthioadenosine using the hanging drop vapor diffusion method. The SpmSyn-5'-methylthioadenosine-spermidine complex is crystallized in 12% polyethylene glycol and 0.1 M MES (pH 6.5). The SpmSyn-5'-methylthioadenosine-spermine complex is crystallized in 18% polyethylene glycol, 0.1 M NaCl, and 0.1 M BisTris (pH 6.5). Crystals are soaked in the corresponding mother liquor supplemented with 20% glycerol as cryoprotectant before freezing in liquid nitrogen. [MacLean 2008]; analysis of X-ray crystal structure of the wild-type human SMS in complex with spermidine and 5-methylthioadenosine, PDB ID 3C6K, and folding free energy calculations, dimer structure analysis of wild-type and mutant enzymes, overview [Zhang 2011]
Cloning in Homo sapiens: enzyme overexpression in transgenic mice under control of a composite CMV-IE enhancer-chicken beta-actin promotor, 4 separate founder CAG/SpmS mice are analysed: enzyme expression in all tissues, mostly highly increased compared to the wild-type mice, overview [Ikeguchi 2004]; DNA fragment encoding human enzyme is amplified by PCR and subcloned into the pET28a-LIC vector downstream of the polyhistidine coding region. Enzyme is expressed in the Escherichia coli BL21-Codon Plus(DE3)-RIL strain by the addition of 1 mM isopropyl1-thio-beta-D-galactopyranoside. The N-terminally truncated SpmSyn mutants are generated by PCR and subcloned into the pET28a-LIC vector. [MacLean 2008]; expression of human spermine synthase in CAGSMS line 8 mice from a composite CMV-IE enhancer/chicken beta-actin promoter. Transgenic expression of spermine synthase in the Gy mice reverse all of the increases in dcAdoMet content and AdoMetDC [Pegg 2011]; expression of wild-type and mutant enzymes in HEK cells [Zhang 2011]; expressed in Escherichia coli XL-1 Blue cells [Zhang 2013]
Purification in Homo sapiens: Cell lysate is loaded onto a HiTrap chelating column charged with Ni2+. The enzyme is eluted with an imidazole gradient (50-250 mM) at pH 8.0. The protein is loaded onto a Superdex 200 column equilibrated with 20 mM Tris-HCl and 150 mM NaCl. Thrombin is added to combined fractions containing SpmSyn to remove the His-tag. The protein is further purified to homogeneity by ion-exchange chromatography. [MacLean 2008]; TALON affinity resin column chromatography [Zhang 2013, Zhang 2014]
Application in Homo sapiens: medicine (mutation p.G56S in the N-terminal region of spermine synthase greatly reduces spermine synthase activity and leads to severe epilepsy and cognitive impairment related to Snyder-Robinson X-linked recessive mental retardation syndrome) [de Alencastro 2008]; medicine (Snyder-Robinson syndrome (SRS) mutations drastically reduce spermine synthase activity and cause mild-to-moderate mental retardation, and may lead to a variety of other characteristics including a marfanoid habitus, skeletal defects, osteoporosis, and facial asymmetry, as well as hypotonia and movement disorders) [Pegg 2010]
Names used in Homo sapiens: SpmS [Ikeguchi 2004]; spermine synthase [MacLean 2008]; SpmSyn [MacLean 2008, Pegg 2010, Peng 2016, Peng 2018]; SMS [Pegg 2010, Zhang 2011, Zhang 2013, Zhang 2014]; spermine synthase (highly specific aminopropyltransferase) [Pegg 2010]

Protein in Rattus norvegicus: studied in [Pegg 1981, Coward 1983, Pegg 1983, Baillon 1988, Shirahata 1993, Lee 1997]; Wistar [Hannonen 1972, Raina 1976]; Sprague-Dawley [Hibasami 1980]
Substrates and products in Rattus norvegicus: overview [Pegg 1981]; no substrates are putrescine, cadaverine, spermine, sym-norspermine, spermidine monoacetyl derivatives [Pegg 1981]; S-adenosylmethioninamine + 1,8-diaminooctane -> 5'-methylthioadenosine + N-(3-aminopropyl)octane-1,8-diamine (poor substrate) [Pegg 1981]; S-adenosylmethioninamine + N-(3-aminopropyl)cadaverine -> 5'-methylthioadenosine + ? (poor substrate) [Pegg 1981]; S-adenosylmethioninamine + spermidine -> 5'-methylthioadenosine + spermine (best substrate) [Pegg 1981]; S-adenosylmethioninamine + sym-homospermidine -> 5'-methylthioadenosine + ? (17% of the activity with spemidine) [Pegg 1981]; S-adenosylmethioninamine + sym-norspermidine -> 5'-methylthioadenosine + ? (poor substrate) [Pegg 1981]; S-adenosylmethioninamine + spermidine -> 5'-methylthioadenosine + spermine [Hannonen 1972, Hibasami 1980]; synthetic substrates [Coward 1983]; S-adenosylmethioninamine + 6,6-difluorospermidine -> 5'-methylthioadenosine + 6,6-difluorospermine [Baillon 1988]; S-adenosylmethioninamine + 6-monofluorospermidine -> 5'-methylthioadenosine + 6-monofluorospermine [Baillon 1988]; S-adenosylmethioninamine + 7,7-difluorospermidine -> 5'-methylthioadenosine + 7,7-difluorospermine [Baillon 1988]; S-adenosylmethioninamine + 7-monofluorospermidine -> 5'-methylthioadenosine + 7-monofluorospermine [Baillon 1988]; S-adenosylmethioninamine + spermidine -> 5'-methylthioadenosine + spermine (mono and geminal difluorinated analogues of spermidine) [Baillon 1988]
Cofactors in Rattus norvegicus: no cofactor requirement [Hannonen 1972]
Metals and ions in Rattus norvegicus: no metal ion requirement [Hannonen 1972]
Inhibitors (-) in Rattus norvegicus: putrescine [Hannonen 1972, Pegg 1983]; spermine [Hannonen 1972]; 1,3-diaminopropane [Pegg 1983]; 1,8-diaminooctane [Pegg 1983]; 1,9-diamino-4-azanonane (weak) [Pegg 1983]; 1,9-Diamino-5-azanonane (weak) [Pegg 1983]; 3,3'-Diaminodipropylamine (weak) [Pegg 1983]; 5'-ethylthioadenosine [Pegg 1983]; 5'-methylthioadenosine (strong) [Pegg 1983, Hibasami 1980]; 5'-methylthiotubercidin (strong, in vivo and in vitro, kinetics) [Pegg 1983, Hibasami 1980]; 5-[5'-deoxy-5'-(C)-4',5'-didehydroadenosyl]-L-ornithine (i.e. compound A9154C, prostate) [Pegg 1983]; not inhibitory: cyclohexylamine or dicyclohexylamine; overview on inhibitors [Pegg 1983]; S-5'-Deoxyadenosyl-(5')-1-methyl-3-(methylthio)propylamine [Pegg 1983]; S-Adenosyl-1,8-diamino-3-thiooctane (weak, prostate) [Pegg 1983]; S-Adenosyl-4-methylthiobutyrate (prostate) [Pegg 1983]; S-Adenosyl-4-thiobutyrate methylester (prostate) [Pegg 1983]; S-adenosyl-D-methionine [Pegg 1983]; S-adenosyl-L-methionine (prostate) [Pegg 1983, Hibasami 1980]; 7,7-Difluorospermidine (pH-dependent, substrate inhibition) [Baillon 1988]; 7-Monofluorospermidine (pH-dependent, substrate inhibition) [Baillon 1988]; 5'-ethylthioadenosine (strong) [Hibasami 1980]; S-Adenosyl-4-methylthiobutyrate (70-98% inhibition at 1 mm) [Hibasami 1980]; S-adenosyl-D-methionine (70-98% inhibition at 1 mm) [Hibasami 1980]; S-adenosyl-L-ethionine (70-98% inhibition at 1 mm) [Hibasami 1980]; S-adenosyl-L-homocysteine (weak) [Hibasami 1980]; S-Tubercidinylmethionine (70-98% inhibition at 1 mm) [Hibasami 1980]; N-(3-aminopropyl)cyclohexylamine (strong, selective) [Shirahata 1993]
KM in Rattus norvegicus: 0.02 mM for spermidine [Pegg 1981]; 0.005 mM for S-adenosylmethioninamine [Hannonen 1972]; 0.07 mM for spermidine [Hannonen 1972]; 0.00054 mM for 7,7-Difluorospermidine [Baillon 1988]; 0.0011 mM for 7-Monofluorospermidine [Baillon 1988]; 0.084-0.088 mM for spermidine [Baillon 1988]; 0.093 mM for 6-monofluorospermidine [Baillon 1988]; 0.458 mM for 6,6-difluorospermidine [Baillon 1988]
Specific activity in Rattus norvegicus: 0.306 µmol/min/mg [Hannonen 1972]; 0.0062 µmol/min/mg [Hibasami 1980]; assay method [Raina 1976]; assay method using antibody against 5'-deoxy-5'-methylthioadenosine [Lee 1997]
Localisation in Rattus norvegicus: cytosol [Hannonen 1972]
Source tissue in Rattus norvegicus: prostate gland [Pegg 1981, Pegg 1983, Hibasami 1980, Raina 1976]; brain [Hannonen 1972, Pegg 1983, Raina 1976]; hepatoma cell [Baillon 1988]; spleen [Baillon 1988]; tissue distribution [Raina 1976]; thymus [Raina 1976]; brain (high activity) [Lee 1997]; kidney (low activity) [Lee 1997]; liver (low activity) [Lee 1997]
pH optimum in Rattus norvegicus: pI: 5 [Hannonen 1972]; 7.5-8.1 [Hannonen 1972]
Temperature optimum in Rattus norvegicus: 37 °C [Hibasami 1980, Raina 1976]
Purification in Rattus norvegicus: partial [Hannonen 1972]
Application in Rattus norvegicus: medicine (specific and marked decrease in spermine after diet containing N-(3-aminopropyl)cyclohexylamine) [Shirahata 1993]

Protein in Bos taurus: studied in [Pajula 1979a, Raina 1983, Eloranta 1990, Coward 1983, Pegg 1983, Baillon 1988, Pajula 1983, Pajula 1978, Pajula 1979b]
Reaction and mechanism in Bos taurus: S-adenosyl 3-(methylsulfanyl)propylamine + spermidine = S-methyl-5'-thioadenosine + spermine (mechanism) [Pajula 1983]
Natural substrates and products in Bos taurus: S-adenosylmethioninamine + spermidine -> 5'-methylthioadenosine + spermine (involved in polyamine biosynthetic pathway) [Pajula 1979a]
Substrates and products in Bos taurus: overview [Pajula 1979a]; S-adenosylmethioninamine + spermidine -> 5'-methylthioadenosine + spermine (strictly specific for spermidine) [Pajula 1979a, Raina 1983]; S-adenosylmethionine cannot act as aminopropyl donor [Raina 1983]; S-adenosylmethioninamine + spermidine -> 5'-methylthioadenosine + spermine (mono and geminal difluorinated analogues of spermidine) [Baillon 1988]; S-adenosylmethioninamine + spermidine -> 5'-methylthioadenosine + spermine [Pajula 1983, Pajula 1979b]
Cofactors in Bos taurus: no cofactor requirement [Pajula 1979a]
Metals and ions in Bos taurus: no metal ion requirement [Pajula 1979a]
Inhibitors (-) in Bos taurus: 5'-methylthioadenosine (strong) [Pajula 1979a, Raina 1983, Pegg 1983]; no inhibition by erythro-9-(2-hydroxy-3-nonyl)adenine, methylglyoxal-bis-(guanylhydrazone), aminoguanidine, guanethidine, L-canaline, MgCl2, KCl, diamines, polyamines, polyamine derivatives [Pajula 1979a]; N-ethylmaleimide (in the absence of sulfhydryl compounds) [Pajula 1979a, Raina 1983]; PCMB (in the absence of sulfhydryl compounds) [Pajula 1979a, Raina 1983]; putrescine [Pajula 1979a, Pegg 1983]; S-adenosyl-L-homocysteine (not) [Pajula 1979a, Pajula 1979b]; S-adenosyl-L-methionine (not) [Pajula 1979a, Pajula 1979b]; spermine (product inhibition, weak) [Pajula 1979a, Raina 1983]; not inhibitory: decarboxylated adenosylmethionine [Raina 1983, Pajula 1983]; putrescine (weak) [Raina 1983]; 1-aminooxy-3-N-[3-aminopropyl]-aminopropane (aminooxy analogue of spermidine, kinetics) [Eloranta 1990]; N-[2-aminooxyethyl]-1,4-diaminobutane (aminooxy analogue of spermidine, kinetics) [Eloranta 1990]; 7,7-Difluorospermidine (pH-dependent, substrate inhibition) [Baillon 1988]; 7-Monofluorospermidine (pH-dependent, substrate inhibition) [Baillon 1988]; 5'-methylthioadenosine (kinetics) [Pajula 1983]; spermine (kinetics) [Pajula 1983]; 5'-methylthioadenosine (partially reversible by adenosine) [Pajula 1979b]
Ki in Bos taurus: 0.0003 mM for 5'-methylthioadenosine [Pajula 1979a]; 0.0017 mM for putrescine [Pajula 1979a]; 0.0015 mM for 1-aminooxy-3-N-[3-aminopropyl]-aminopropane [Eloranta 1990]; 0.186 mM for N-[2-aminooxyethyl]-1,4-diaminobutane [Eloranta 1990]
KM in Bos taurus: 0.0006 mM for S-adenosylmethioninamine [Pajula 1979a, Raina 1983, Pajula 1979b]; 0.006 mM for spermidine [Pajula 1979a, Raina 1983, Pajula 1983]; 0.084-0.088 mM for spermidine [Baillon 1988]; 0.0001 mM for S-adenosylmethioninamine [Pajula 1983]
Specific activity in Bos taurus: 0.396 µmol/min/mg [Pajula 1979a, Raina 1983]; 0.403 µmol/min/mg [Baillon 1988]; 0.579 µmol/min/mg [Pajula 1978]
Localisation in Bos taurus: cytosol [Pajula 1983]
Source tissue in Bos taurus: brain [Pajula 1979a, Raina 1983, Pegg 1983, Pajula 1983, Pajula 1978, Pajula 1979b]; spleen [Eloranta 1990, Baillon 1988]
Subunits in Bos taurus: dimer (2 * 45000, SDS-PAGE) [Pajula 1979a, Raina 1983]
Molecular weight in Bos taurus: 45000 Da (2 * 45000, SDS-PAGE) [Pajula 1979a, Raina 1983]; 88000-90000 Da (brain, gel filtration, sedimentation equilibrium centrifugation) [Pajula 1979a, Raina 1983]
pH optimum in Bos taurus: pI: 5.1, brain [Pajula 1979a]; 7-8 (broad) [Pajula 1979a]
Temperature optimum in Bos taurus: 37 °C [Pajula 1979a, Raina 1983, Eloranta 1990, Pajula 1983]
Stability in Bos taurus: bovine serum albumin stabilizes enzyme in dilute solutions [Pajula 1983]
Storage in Bos taurus: 0°C, in buffer containing 0.3 M NaCl and 1 mM spermidine, at least 6 months [Raina 1983]
Purification in Bos taurus: spermine-Sepharose affinity chromatography [Pajula 1979a, Pajula 1978]; partial [Pajula 1978]

References:
[Pegg 1981] Pegg, A.E.; Shuttleworth, K.; Hibasami, H. Specificity of mammalian spermidine synthase and spermine synthase (1981), Biochem. J., 197, 315-320.
[Hannonen 1972] Hannonen, P.; Jänne, J.; Raina, A. Partial purification and characterization of spermine synthase from rat brain (1972), Biochim. Biophys. Acta, 289, 225-231.
[Pajula 1979a] Pajula, R.L.; Raina, A.; Eloranta, T. Polyamine synthesis in mammalian tissues. Isolation and characterization of spermine synthase from bovine brain (1979), Eur. J. Biochem., 101, 619-626.
[Raina 1983] Raina, A.; Pajula, R.L.; Eloranta, T. Purification of spermidine aminopropyltransferase (spermine synthase) from bovine brain (1983), Methods Enzymol., 94, 276-279.
[Eloranta 1990] Eloranta, T.; Khomutov, A.R.; Khomutov, R.M.; Hyvönen, T. Aminooxy analogues of spermidine as inhibitors of spermine synthase and substrates of hepatic polyamine acetylating activity (1990), J. Biochem., 108, 593-598.
[Coward 1983] Coward, J.K.; Anderson, G.L.; Tang, K.C. Aminopropyltransferase substrates and inhibitors (1983), Methods Enzymol., 94, 286-294.
[Pegg 1983] Pegg, A.E. Inhibition of aminopropyltransferases (1983), Methods Enzymol., 94, 294-297.
[Kajander 1989] Kajander, E.O.; Kauppinen, L.I.; Pajula, R.L.; Karkola, K.; Eloranta, T.O. Purification and partial characterization of human polyamine synthases (1989), Biochem. J., 259, 879-886.
[Baillon 1988] Baillon, J.G.; Mamont, P.S.; Wagner, J.; Gerhart, F.; Lux, P. Fluorinated analogues of spermidine as substrates of spermine synthase (1988), Eur. J. Biochem., 176, 237-242.
[Hibasami 1980] Hibasami, H.; Borchardt, R.T.; Chen, S.Y.; Coward, J.K.; Pegg, A.E. Studies of inhibition of rat spermidine synthase and spermine synthase (1980), Biochem. J., 187, 419-428.
[Raina 1976] Raina, A.; Pajula, R.L.; Eloranta, T. A rapid assay method for spermidine and spermine synthases. Distribution of polyamine-synthesizing enzymes and methionine adenosyltransferase in rat tissues (1976), FEBS Lett., 67, 252-255.
[Pajula 1983] Pajula, R.L. Kinetic properties of spermine synthase from bovine brain (1983), Biochem. J., 215, 669-676.
[Pajula 1978] Pajula, R.L.; Raina, A.; Kekoni, J. Purification of spermine synthase from bovine brain by spermine-Sepharose affinity chromatography (1978), FEBS Lett., 90, 153-156.
[Pajula 1979b] Pajula, R.L.; Raina, A. Methylthioadenosine, a potent inhibitor of spermine synthase from bovine brain (1979), FEBS Lett., 99, 343-345.
[Shirahata 1993] Shirahata, A.; Takahashi, N.; Beppu, T.; Hosoda, H.; Samejima, K. Effects of inhibitors of spermidine synthase and spermine synthase on polyamine synthesis in rat tissues (1993), Biochem. Pharmacol., 45, 1897-1903.
[Lee 1997] Lee, S.H.; Cho, Y.D. A new assay method for spermidine and spermine synthases using antibody against MTA (1997), J. Biochem. Mol. Biol., 30, 443-447.
[Korhonen 1995] Korhonen, V.P.; Halmekyto, M.; Kauppinen, L.; Myohanen, S.; Wahlfors, J.; Keinanen, T.; Hyvonen, T.; Alhonen, L.; Eloranta, T.; Janne, J. Molecular cloning of a cDNA encoding human spermine synthase (1995), DNA Cell Biol., 14, 841-847.
[Ikeguchi 2004] Ikeguchi, Y.; Wang, X.; McCloskey, D.E.; Coleman, C.S.; Nelson, P.; Hu, G.; Shantz, L.M.; Pegg, A.E. Characterization of transgenic mice with widespread overexpression of spermine synthase (2004), Biochem. J., 381, 701-707.
[Wu 2008] Wu, H.; Min, J.; Zeng, H.; McCloskey, D.E.; Ikeguchi, Y.; Loppnau, P.; Michael, A.J.; Pegg, A.E.; Plotnikov, A.N. Crystal structure of human spermine synthase: implications of substrate binding and catalytic mechanism (2008), J. Biol. Chem., 283, 16135-16146.
[de Alencastro 2008] de Alencastro, G.; McCloskey, D.E.; Kliemann, S.E.; Maranduba, C.M.; Pegg, A.E.; Wang, X.; Bertola, D.R.; Schwartz, C.E.; Passos-Bueno, M.R.; Sertie, A.L. New SMS mutation leads to a striking reduction in spermine synthase protein function and a severe form of Snyder-Robinson X-linked recessive mental retardation syndrome (2008), J. Med. Genet., 45, 539-543.
[MacLean 2008] MacLean, H.E.; Chiu, W.S.; Notini, A.J.; Axell, A.; Davey, R.A.; McManus, J.F.; Ma, C.; Plant, D.R.; Lynch, G.S.; Zajac, J.D. Impaired skeletal muscle development and function in male, but not female, genomic androgen receptor knockout mice (2008), FASEB J., 22, 2676-2689.
[Pegg 2010] Pegg, A.E.; Michael, A.J. Spermine synthase (2010), Cell. Mol. Life Sci., 67, 113-121.
[Pegg 2011] Pegg, A.E.; Wang, X.; Schwartz, C.E.; McCloskey, D.E. Spermine synthase activity affects the content of decarboxylated S-adenosylmethionine (2011), Biochem. J., 433, 139-144.
[Zhang 2011] Zhang, Z.; Norris, J.; Schwartz, C.; Alexov, E. In silico and in vitro investigations of the mutability of disease-causing missense mutation sites in spermine synthase (2011), PLoS ONE, 6, e20373.
[Peng 2016] Peng, Y.; Norris, J.; Schwartz, C.; Alexov, E. Revealing the effects of missense mutations causing Snyder-Robinson syndrome on the stability and dimerization of spermine synthase (2016), Int. J. Mol. Sci., 17, 77.
[Zhang 2013] Zhang, Z.; Zheng, Y.; Petukh, M.; Pegg, A.; Ikeguchi, Y.; Alexov, E. Enhancing human spermine synthase activity by engineered mutations (2013), PLoS Comput. Biol., 9, e1002924.
[Zhang 2014] Zhang, Z.; Martiny, V.; Lagorce, D.; Ikeguchi, Y.; Alexov, E.; Miteva, M.A. Rational design of small-molecule stabilizers of spermine synthase dimer by virtual screening and free energy-based approach (2014), PLoS ONE, 9, e110884.
[Dolce 2019] Dolce, L.G.; Silva-Junior, R.M.P.; Assis, L.H.P.; Nascimento, A.F.Z.; Araujo, J.S.; Meschede, I.P.; Espreafico, E.M.; de Giuseppe, P.O.; Murakami, M.T. Myosin Va interacts with the exosomal protein spermine synthase (2019), Biosci. Rep., 39, BSR20182189 .
[Timson 2019] Timson, D.J. Myosin Va and spermine synthase partners in exosome transport (2019), Biosci. Rep., 39, BSR20190326 .
[Peng 2018] Peng, Y.; Michonova, E. Long-range effect of a single mutation in spermine synthase (2018), J. Theor. Comput. Chem., 17, 16135-16146 .
[Guo 2020] Guo, Y.; Ye, Q.; Deng, P.; Cao, Y.; He, D.; Zhou, Z.; Wang, C.; Zaytseva, Y.Y.; Schwartz, C.E.; Lee, E.Y.; Mark Evers, B.; Morris, A.J.; Liu, S.; She, Q.B. Spermine synthase and MYC cooperate to maintain colorectal cancer cell survival by repressing Bim expression (2020), Nat. Commun., 11, 3243 .